MNXR135517: reaction in the MetaNetX namespace

Reaction: NADH (MNXM10) + 3,5,7,9,11,13,15,17,19-Nonaoxo-henicosanoyl-[acp] (MNXM733106) = 9-Hydroxy-3,5,7,11,13,15,17,19-nonaoxo-henicosanoyl-[acp] (MNXM23595) + NAD(+) (MNXM8)
Not balanced or not checked.
Compounds:
- NADH (MNXM10; chebi:57945), C21H27N7O14P2, charge -2, SMILES NC(=O)C1=CN([C@@H]2O[C@H](COP(=O)([O-])OP(=O)([O-])OC[C@H]3O[C@@H](N4C=NC5=C4N=CN=C5N)[C@H](O)[C@@H]3O)[C@@H](O)[C@H]2O)C=CC1
- 3,5,7,9,11,13,15,17,19-Nonaoxo-henicosanoyl-[acp] (MNXM733106; chebi:31096), C21H23O10S*, charge 0, SMILES [*]SC(=O)CC(=O)CC(=O)CC(=O)CC(=O)CC(=O)CC(=O)CC(=O)CC(=O)CC(=O)CC
- 9-Hydroxy-3,5,7,11,13,15,17,19-nonaoxo-henicosanoyl-[acp] (MNXM23595; chebi:31149), C21H25O10S*, charge 0, SMILES [*]SC(=O)CC(=O)CC(=O)CC(=O)CC(O)CC(=O)CC(=O)CC(=O)CC(=O)CC(=O)CC
- NAD(+) (MNXM8; chebi:57540), C21H26N7O14P2, charge -1, SMILES NC(=O)C1=CC=C[N+]([C@@H]2O[C@H](COP(=O)([O-])OP(=O)([O-])OC[C@H]3O[C@@H](N4C=NC5=C4N=CN=C5N)[C@H](O)[C@@H]3O)[C@@H](O)[C@H]2O)=C1

The same reaction in each source database:
- ModelSEED rxn07137: NADH + H+ + 3,5,7,9,11,13,15,17,19-Nonaoxo-henicosanoyl-[acp] = NAD + 9-Hydroxy-3,5,7,11,13,15,17,19-nonaoxo-henicosanoyl-[acp]
